Published model mus_musculus: Biosynthesis of unsaturated fatty acids
Organism: an organism that the file does not name
16 reactions.
The model file names no subsystems; reactions are grouped by the subsystem or pathway that their identifiers have in BiGG, VMH, KEGG or MetaCyc, so a group may be only a fragment of its pathway.

1. Linoleoyl-CoA, hydrogen-donor:oxygen oxidoreductase (R03814)
   Oxygen + Reduced acceptor + Linoleoyl-CoA => 2 H2O + Acceptor + gamma-Linolenoyl-CoA  (cytosol)

2. rxn07572 (R07758_mt)
   Malonyl-CoA_mt [mitochondria] + Palmitoyl-CoA_mt [mitochondria] => CoA_mt [mitochondria] + CO2_mt [cytosol] + 3-Oxostearoyl-CoA_mt [mitochondria]

3. rxn07572 (R07758)
   Malonyl-CoA + Palmitoyl-CoA => CO2 + 3-Oxostearoyl-CoA  (cytosol)

4. rxn07573 (R07759)
   NADPH + H+ + 3-Oxostearoyl-CoA => 3-Hydroxyoctadecanoyl-CoA  (cytosol)

5. enoyl-coa hydratase (c18:0) (R07760)
   3-Hydroxyoctadecanoyl-CoA => H2O + (2E)-Octadecenoyl-CoA  (cytosol)

6. rxn07575 (R07761)
   NADPH + H+ + (2E)-Octadecenoyl-CoA => Stearoyl-CoA  (cytosol)

7. steroyl-CoA,hydrogen-donor:oxygen oxidoreductase (R02222)
   Oxygen + 2 H+ + Stearoyl-CoA + 2 Ferrocytochrome b5 => H2O + Oleoyl-CoA + 2 Ferricytochrome b5  (cytosol)

8. rxn07723 (R07933)
   Oxygen + Reduced acceptor + (9Z,12Z,15Z)-Octadecatrienoyl-CoA => 2 H2O + Acceptor + (6Z,9Z,12Z,15Z)-Octadecatetraenoyl-CoA  (cytosol)

9. rxn07724 (R07934)
   (6Z,9Z,12Z,15Z,18Z,21Z)-Tetracosahexaenoyl-CoA => FADH2 + (2E,6Z,9Z,12Z,15Z,18Z,21Z)-Tetracosahepta-2,6,9,12,15,18,21-enoyl-CoA  (cytosol)

10. rxn07725 (R07935_mt)
   (6Z,9Z,12Z,15Z,18Z,21Z)-3-Hydroxytetracosahexa-6,9,12,15,18,21-enoyl-CoA_mt [mitochondria] => H2O_mt [cytosol] + (2E,6Z,9Z,12Z,15Z,18Z,21Z)-Tetracosahepta-2,6,9,12,15,18,21-enoyl-CoA_mt [mitochondria]

11. rxn07726 (R07936_mt)
   NAD+_mt [mitochondria] + (6Z,9Z,12Z,15Z,18Z,21Z)-3-Hydroxytetracosahexa-6,9,12,15,18,21-enoyl-CoA_mt [mitochondria] => NADH_mt [cytosol] + H+_mt [cytosol] + (6Z,9Z,12Z,15Z,18Z,21Z)-3-Oxotetracosahexa-6,9,12,15,18,21-enoyl-CoA_mt [mitochondria]

12. rxn07727 (R07937)
   Acetyl-CoA + (4Z,7Z,10Z,13Z,16Z,19Z)-Docosahexaenoyl-CoA => (6Z,9Z,12Z,15Z,18Z,21Z)-3-Oxotetracosahexa-6,9,12,15,18,21-enoyl-CoA  (cytosol)

13. rxn07740 (R07950)
   (6Z,9Z,12Z,15Z,18Z)-Tetracosapentaenoyl-CoA => FADH2 + (2E,6Z,9Z,12Z,15Z,18Z)-Tetracosahexa-2,6,9,12,15,18-enoyl-CoA  (cytosol)

14. rxn07741 (R07951_mt)
   (6Z,9Z,12Z,15Z,18Z)-3-Hydroxytetracosapenta-6,9,12,15,18-enoyl-CoA_mt [mitochondria] => H2O_mt [cytosol] + (2E,6Z,9Z,12Z,15Z,18Z)-Tetracosahexa-2,6,9,12,15,18-enoyl-CoA_mt [mitochondria]

15. rxn07742 (R07952_mt)
   NAD+_mt [mitochondria] + (6Z,9Z,12Z,15Z,18Z)-3-Hydroxytetracosapenta-6,9,12,15,18-enoyl-CoA_mt [mitochondria] => NADH_mt [cytosol] + H+_mt [cytosol] + (6Z,9Z,12Z,15Z,18Z)-3-Oxotetracosapenta-6,9,12,15,18-enoyl-CoA_mt [mitochondria]

16. rxn07743 (R07953)
   Acetyl-CoA + (4Z,7Z,10Z,13Z,16Z)-Docosapentaenoyl-CoA => (6Z,9Z,12Z,15Z,18Z)-3-Oxotetracosapenta-6,9,12,15,18-enoyl-CoA  (cytosol)